Organism: Burkholderia sp. 383
Source: RegPrecise 3
Regulator type: Transcription factor
Regulation mode: repressor
Size: 7 genes in 2 operons
Method: comparative genomics reconstruction; positions are relative to the first gene's start codon

Regulated operons:
Operon kguE-kguK-kguT-kguD
  Site: AAATGGAACCGGTTCCATTC at -37 (score 7.1)
  kguE (Bcep18194_A5030): Predicted epimerase/isomerase
  kguK (Bcep18194_A5029): 2-ketogluconate kinase (EC 2.7.1.13)
  kguT (Bcep18194_A5028): 2-ketogluconate transporter
  kguD (Bcep18194_A5027): 2-ketogluconate 6-phosphate reductase (EC 1.1.1.43)
Operon gadC-gadB-gadA
  Site: TGATGGAACCGGTTCCATAT at -337 (score 6)
  gadC (Bcep18194_B1794): Gluconate 2-dehydrogenase (EC 1.1.99.3), membrane-bound, gamma subunit
  gadB (Bcep18194_B1793): Gluconate 2-dehydrogenase (EC 1.1.99.3), membrane-bound flavoprotein subunit
  gadA (Bcep18194_B1792): Gluconate 2-dehydrogenase (EC 1.1.99.3), membrane-bound, cytochrome c subunit

Regulon: PtxS regulon
Biological process: 2-ketogluconate utilization
Effector: 2-keto-D-gluconate
Regulator family: LacI
Regulator locus tag: Bcep18194_A5026
Regulog: PtxS - Burkholderia
